A human disease entry

Genes
- LMNA (lamin A/C)

Pathways
- Cytoskeleton in muscle cells (hsa04820)

Networks
- Cytoskeleton in muscle cells (nt06539)

Drugs
- Lonafarnib

This disease is Hutchinson-Gilford progeria syndrome.
KEGG disease H00601
Category: Inherited metabolic disorder

Hutchinson-Gilford progeria syndrome (HGPS) is a rare hereditary disorder characterized by premature aging. Children born with HGPS begin to develop micrognathia, alopecia, prominent scalp vein, and wrinkled, aged-looking skin within the first year of life. Severe premature atherosclerosis can cause the death at an average age of 13.5 years. Mutations in lamin A/C, an important structural component of the nuclear envelope, have been reported.

Parent group
- Progeroid laminopathy

Classification
- Human diseases in ICD-11 classification > 20 Developmental anomalies > Multiple developmental anomalies or syndromes > LD2B  Syndromes with premature ageing appearance as a major feature
- Pathway-based classification of diseases > Cellular processes > nt06539  Cytoskeleton in muscle cells

Cross-references
- ICD-11: LD2B
- MeSH: D011371
- OMIM: 176670

References
- Gonzalez JM et al. A-type lamins and Hutchinson-Gilford progeria syndrome: pathogenesis and therapy. Front Biosci (Schol Ed) 3:1133-46 (2011) doi:10.2741/216
- Pollex RL and Hegele RA. Hutchinson-Gilford progeria syndrome. Clin Genet 66:375-81 (2004) doi:10.1111/j.1399-0004.2004.00315.x
